CCL11: pathway-derived functional interactions
Reactome functional interaction network. Organism: Homo sapiens.

CCL11 inhibits (-) and is acted on by [activation, inhibition, shared input] CXCL10.
CCL11 is acted on by [activation, same complex, shared input] CXCR3.
CCL11 is acted on by [activation] GRK2, PPARA.
CCL11 is acted on by [expression control] NFKB1, STAT6.
CCL11 is functionally linked, without direction, to [same complex, same reaction] ADRA1B, ADRB2, AGTR2, AP2M1, CCR3, CCR5, CDK4, CHRM1, CXCR4, GNAQ, GNAS, GNGT1, HCK, HEL-S-105, HTR2C, MAP2K1, MAP2K2, NHERF1, P2RY2, PRKAR1A, PRKAR2A, PRKAR2B, PTGER1, RAF1.
CCL11 is functionally linked, without direction, to [same complex, shared input] ACKR2.
CCL11 is functionally linked, without direction, to [same complex] MAPK3.
CCL11 is functionally linked, without direction, to [same reaction] CF, HRAS, PIK3C2G, TUB.
CCL11 is functionally linked, without direction, to [shared input] GNAI2, GNB1, GNG2.